L-methionine biosynthesis via de novo pathway in Shewanella violacea (strain JCM 10179 / CIP 106290 / LMG 19151 / DSS12)

Class: Amino-acid biosynthesis

Sub-pathway: L-homoserine from L-aspartate
Step 2 of 3: Aspartate-semialdehyde dehydrogenase, gene asd (SVI_2879), UniProt Q56734, EC 1.2.1.11
  L-aspartate 4-semialdehyde + phosphate + NADP(+) = 4-phospho-L-aspartate + NADPH + H(+) [RHEA:24284]
  Function: Catalyzes the NADPH-dependent formation of L-aspartate-semialdehyde (L-ASA) by the reductive dephosphorylation of L-aspartyl-4-phosphate.
  Evidence for the pathway: by sequence model
